A compound

## Properties
* Formula: C25H30O5
* Exact mass: 410.2093
* Mol weight: 410.50

The compound described above: Vismione D
KEGG compound C09977

## Cross-references
* CAS: 87605-72-9
* PubChem: 12163
* ChEBI: 10000
* KNApSAcK: C00003022
* NIKKAJI: J258.590A
